Data on one enzyme class from the literature (BRENDA) (part 1 of 2)
Reaction: ATP + thiamine = AMP + thiamine diphosphate

Reaction and mechanism:
- ATP + thiamine = AMP + thiamine diphosphate (partial ping pong mechanism); Sus scrofa [Peterson 1975]
- ATP + thiamine = AMP + thiamine diphosphate (ping pong mechanism); Homo sapiens [Onozuka 2003]

Natural substrates and products:
- the YcfN protein acts as a nonspecific adenosylcobinamide kinase enzyme, which is not associated with adenosylcobalamine biosynthesis, but it allows a CobU-deficient strain of serovar Typhimurium to synthesize enough adenosylcobalamine from cobinamide so that the cell can grow. YcfN is required for the phosphorylation of thiamine in the thiamine salvaging pathway of Escherichia coli; Salmonella enterica [Otte 2007]
- three common intronic variants in the maternal and fetal thiamine pyrophosphokinase gene (TPK1) are associated with birth weight, overview; Homo sapiens [Fradin 2007]
- ATP + thiamine -> AMP + thiamine diphosphate; Homo sapiens [Banka 2014]
- ATP + thiamine -> AMP + thiamine diphosphate (importance of TPP/thiamine in the alpha-oxidation pathway. Most TPP is tightly bound to peroxisomal proteins, most likely to 2-hydroxyacyl-CoA lyase 1, HACL1, or membranes); Rattus norvegicus, Mus musculus [Fraccascia 2007]
- ATP + thiamine -> AMP + thiamine diphosphate (the enzyme is a regulator of thiamine metabolism, phosphate metabolism, mating, and growth); Schizosaccharomyces pombe [Frankhauser 1995]
- ATP + thiamine -> AMP + thiamine diphosphate (the enzyme is important for the formation of the coenzyme thiamine diphosphate); Saccharomyces cerevisiae [Baker 2001]
- ATP + thiamine -> AMP + thiamine diphosphate (the tpk-1 gene functions cell nonautonomously, as the expression of wild-type tpk-1 in one tissue can residue the function of other tissues that express only mutant tpk-1. Thiamine diphosphate can be transported across the cell membrane); Caenorhabditis elegans [de Jong 2004]
- ATP + thiamine -> AMP + thiamine diphosphate (thiamine pyrophosphokinase is required for thiamine cofactor activation in Arabidopsis); Arabidopsis thaliana [Ajjawi 2007]
- thiamin + ATP -> thiamindiphosphate + AMP; Arabidopsis thaliana [Ajjawi 2007]
- thiamine + ATP -> thiamine diphosphate + AMP; Saccharomyces cerevisiae, Schizosaccharomyces pombe, Plasmodium falciparum, Mus musculus [Eschbach 2006, Liu 2006]
- thiamine + ATP -> thiamine diphosphate + AMP (TPP plays a critical role in the carbohydrate and energy metabolism. It functions as a prosthetic group for the mitochondrial enzyme complexes like pyruvate dehydrogenase, alpha-ketoglutarate dehydrogenase and branched chain alpha-keto acid dehydrogenase. In addition, TPP is involved in the cytosolic pentose pathway functioning as coenzyme for transketolase.); Rattus norvegicus [Fraccascia 2007]

Substrates and products:
- thiamine binding site structure, overview; Candida albicans [Santini 2008]
- ATP + thiamine -> AMP + thiamine diphosphate; Saccharomyces cerevisiae, Homo sapiens, Glycine max, Petroselinum crispum, Rattus norvegicus, Paracoccus denitrificans, Paracoccus denitrificans 12442, Sus scrofa, Mus musculus, Schizosaccharomyces pombe, Oncorhynchus mykiss [Steyn-Parve 1952, Onozuka 2003, Howle 1991, Mitsuda 1975a, Mitsuda 1975b, Wakabayashi 1979, Mitsuda 1979, Sanemori 1980, Wakabayashi 1976, Peterson 1975, Okazaki 1975, Molin 1980, Baker 2001, Zhao 2001, Timm 2001, Frankhauser 1995, Fraccascia 2007, Yuge 2012, Liu 2011, Krautwald 2011]
- ATP + thiamine -> AMP + thiamine diphosphate (enzyme is involved in biosynthesis of thiamine diphosphate); Saccharomyces cerevisiae [Melnick 2003]
- ATP + thiamine -> AMP + thiamine diphosphate (no TMP kinase activity is shown by either isozymes TPK1 or TPK2); Arabidopsis thaliana [Ajjawi 2007]
- CTP + thiamine -> CMP + thiamine diphosphate; Glycine max [Molin 1980]
- CTP + thiamine -> CMP + thiamine diphosphate (31.4% of the activity with ATP); Homo sapiens [Onozuka 2003]
- GTP + thiamine -> GMP + thiamine diphosphate; Glycine max [Molin 1980]
- GTP + thiamine -> GMP + thiamine diphosphate (18.3% of the activity with ATP); Homo sapiens [Onozuka 2003]
- GTP + thiamine -> GMP + thiamine diphosphate (GTP is the preferred nucleotide); Glycine max [Howle 1991]
- oxythiamine + ATP -> oxythiamine diphosphate + AMP; Mus musculus [Liu 2006]
- pyrithiamine + ATP -> pyrithiamine diphosphate + AMP (inhibits the substrate thiamine); Mus musculus [Liu 2006]
- pyrithiamine + ATP -> pyrithiamine diphosphate + AMP (its specific activity is 30% lower in comparison to its natural substrate thiamine); Plasmodium falciparum [Eschbach 2006]
- UTP + thiamine -> UMP + thiamine diphosphate; Glycine max [Molin 1980]
- UTP + thiamine -> UMP + thiamine diphosphate (207% of the activity with ATP); Homo sapiens [Onozuka 2003]

Cofactors:
- ATP; Rattus norvegicus, Mus musculus, Arabidopsis thaliana, Homo sapiens [Fraccascia 2007, Ajjawi 2007, Banka 2014]
- myo-Inositol 1-diphosphate (coenzyme); Saccharomyces cerevisiae [Okazaki 1975]

Metals and ions:
- ligand binding structures, overview; Candida albicans [Santini 2008]
- Ca2+ (divalent cation required, 7.3% of the activation with Mg2+); Homo sapiens [Onozuka 2003]
- Co2+ (absolute requirement for a divalent cation such as Mg2+, Mn2+ or Co2+. In presence of 2 mM ATP maximal activity occurs with 1 mM Co2+); Petroselinum crispum [Mitsuda 1975a]
- Co2+ (divalent cation required, 90.6% of the activation with Mg2+); Homo sapiens [Onozuka 2003]
- Mg2+; Mus musculus, Arabidopsis thaliana [Liu 2006, Ajjawi 2007]
- Mg2+ (Km: 3 mM); Schizosaccharomyces pombe [Frankhauser 1995]
- Mg2+ (Optimal activity obtained by addition of 2-4 mM Mg2+.); Plasmodium falciparum [Eschbach 2006]
- Mg2+ (absolute requirement for a divalent cation such as Mg2+, Mn2+ or Co2+. In presence of 2 mM ATP maximal activity occurs with above 3 mM Mg2+); Petroselinum crispum [Mitsuda 1975a]
- Mg2+ (divalent cation required, best activation with Mg2+); Homo sapiens [Onozuka 2003]
- Mg2+ (for optimal activity the ratio of magnesium to ATP must be fixed at 0.6. The Mg(ATP)26- species might by the actual diphosphoryl donor); Sus scrofa [Peterson 1975]
- Mg2+ (ligands electronic density map and Mg2+ coordination structure, the delta-oxygen from D113 and D115 and one oxygen atom from each phosphate group of the thiamine-PNP. The last coordination of this Mg2+ involves an oxygen atom from the free inorganic phosphate, overview); Candida albicans [Santini 2008]
- Mg2+ (required); Petroselinum crispum, Paracoccus denitrificans, Homo sapiens [Mitsuda 1975b, Sanemori 1980, Banka 2014]
- Mg2+ (required, maximal activation at 20 mM); Saccharomyces cerevisiae [Steyn-Parve 1952]
- Mn2+ (Substitution of magnesium by Mn2+ decreases the enzyme activity by 42%.); Plasmodium falciparum [Eschbach 2006]
- Mn2+ (absolute requirement for a divalent cation such as Mg2+, Mn2+ or Co2+. In presence of 2 mM ATP maximal activity occurs with 0.5 mM Mn2+); Petroselinum crispum [Mitsuda 1975a]
- Mn2+ (activates at low concentrations even more than Mg2+); Saccharomyces cerevisiae [Steyn-Parve 1952]
- Mn2+ (divalent cation required, 16.8% of the activation with Mg2+); Homo sapiens [Onozuka 2003]
- Zn2+ (Substitution of magnesium by Zn2+ decreases the enzyme activity by 85%.); Plasmodium falciparum [Eschbach 2006]
- Zn2+ (divalent cation required, 27% of the activation with Mg2+); Homo sapiens [Onozuka 2003]

Activators (+):
- myo-inositol (stimulates); Saccharomyces cerevisiae [Okazaki 1975]

Inhibitors (-):
- ALT-711 (low-affinity inhibitor, mixed-mode inhibition with a major role for competitive inhibition); Homo sapiens [Krautwald 2011]
- AMP (0.5 mM, 8% inhibition); Glycine max [Molin 1980]
- Butylthiamine (competitive with respect to thiamine); Sus scrofa [Peterson 1975]
- Chloroethylthiamine (weak); Paracoccus denitrificans [Sanemori 1980]
- diphosphate; Petroselinum crispum [Mitsuda 1975b]
- diphosphate (0.5 mM, only 3% inhibition); Glycine max [Molin 1980]
- diphosphate (10 mM, complete inhibition); Petroselinum crispum [Mitsuda 1979]
- diphosphate (competitive with respect to thiamine); Petroselinum crispum [Mitsuda 1975a]
- ethylthiamine (competitive with respect to thiamine); Sus scrofa [Peterson 1975]
- iodoacetamide (10 mM); Petroselinum crispum [Mitsuda 1979]
- iodoacetamide (3.3 mM, 23.3% inhibition, activity is recovered to approximately 90% on incubation with a 10fold excess of dithiothreitol); Paracoccus denitrificans [Sanemori 1980]
- iodoacetamide (dithiothreitol prevents inhibition); Petroselinum crispum [Mitsuda 1975b]
- KCN (little effect); Petroselinum crispum [Mitsuda 1979]
- Mn2+ (5 mM); Saccharomyces cerevisiae [Steyn-Parve 1952]
- molybdate (little effect); Petroselinum crispum [Mitsuda 1979]
- NaF (little effect); Petroselinum crispum [Mitsuda 1979]
- NEM; Petroselinum crispum [Mitsuda 1979]
- NEM (dithiothreitol prevents inhibition); Petroselinum crispum [Mitsuda 1975b]
- oxythiamine (0.5 mM; 4% inhibition); Glycine max [Molin 1980]
- oxythiamine (competitive with respect to thiamine); Sus scrofa [Peterson 1975]
- oxythiamine (weak); Paracoccus denitrificans [Sanemori 1980]
- PCMB (0.1 mM, complete inhibition, completely restored by 10 mM dithiothreitol); Petroselinum crispum [Mitsuda 1979]
- PCMB (0.5 mM, 36% inhibition); Glycine max [Molin 1980]
- PCMB (1 mM, 55.1% inhibition, activity is recovered to approximately 90% on incubation with a 10fold excess of dithiothreitol); Paracoccus denitrificans [Sanemori 1980]
- PCMB (dithiothreitol prevents inhibition); Petroselinum crispum [Mitsuda 1975b]
- pyrithiamine; Paracoccus denitrificans, Mus musculus [Sanemori 1980, Liu 2006]
- pyrithiamine (0.5 mM, 77% inhibition); Glycine max [Molin 1980]
- pyrithiamine (competitive with respect to thiamine); Sus scrofa [Peterson 1975]
- thiamine diphosphate; Paracoccus denitrificans [Sanemori 1980]
- thiamine diphosphate (0.5 mM; 95% inhibition); Glycine max [Molin 1980]
- thiamine diphosphate (0.5 mM; product feedback inhibition); Glycine max [Howle 1991]
- Thiamine monophosphate; Petroselinum crispum [Mitsuda 1975a, Mitsuda 1975b]

Ki:
- 0.019 mM for pyrithiamine; Paracoccus denitrificans [Sanemori 1980]
- 0.2 mM for Thiamine monophosphate; Petroselinum crispum [Mitsuda 1975a]
- 2.8 mM for diphosphate; Petroselinum crispum [Mitsuda 1975a]

KM:
- 0.00015 mM for thiamine; Petroselinum crispum [Mitsuda 1975b, Mitsuda 1979]
- 0.00096 mM for thiamine (AtTPK1); Arabidopsis thaliana [Ajjawi 2007]
- 0.00096 mM for thiamine (pH 8.0, 37°C, isozyme TPK1); Arabidopsis thaliana [Ajjawi 2007]
- 0.00128 mM for thiamine (AtTPK2); Arabidopsis thaliana [Ajjawi 2007]
- 0.00128 mM for thiamine (pH 8.0, 37°C, isozyme TPK2); Arabidopsis thaliana [Ajjawi 2007]
- 0.0041 mM for ATP (pH 7.8, 37°C); Sus scrofa [Peterson 1975]
- 0.00464 mM for thiamine (pH 8.1, 37°C); Glycine max [Molin 1980]
- 0.006 mM for thiamine (pH 8.6, 37°C); Schizosaccharomyces pombe [Frankhauser 1995]
- 0.01 mM for thiamine (pH 9.0, 37°C); Paracoccus denitrificans [Sanemori 1980]
- 0.021 mM for GTP; Glycine max [Howle 1991]
- 0.039 mM for thiamine (pH 7.5, 37°C, mutant enzyme Q96E); Homo sapiens [Onozuka 2003]
- 0.059 mM for ATP (pH 7.8, 37°C); Sus scrofa [Peterson 1975]
- 0.062 mM for pyrithiamine; Plasmodium falciparum [Eschbach 2006]
- 0.073 mM for thiamine (thiamine monophosphate is not accepted); Plasmodium falciparum [Eschbach 2006]
- 0.076 mM for thiamine (pH 7.5, 37°C, mutant enzyme R131G); Homo sapiens [Onozuka 2003]
- 0.16 mM for thiamine (pH 7.5, 37°C, mutant enzyme T99A); Homo sapiens [Onozuka 2003]
- 0.21 mM for thiamine (pH 7.5, 37°C, wild-type enzyme); Homo sapiens [Onozuka 2003]
- 0.23 mM for thiamine (pH 7.5, 37°C, mutant enzyme S74A); Homo sapiens [Onozuka 2003]
- 0.38 mM for ATP (pH 9.0, 37°C); Paracoccus denitrificans [Sanemori 1980]
- 0.65 mM for ATP (pH 7.5, 37°C, mutant enzyme D133N); Homo sapiens [Onozuka 2003]
- 0.8 mM for ATP; Petroselinum crispum [Mitsuda 1975b, Mitsuda 1979]
- 0.82 mM for thiamine (pH 7.5, 37°C, mutant enzyme D133N); Homo sapiens [Onozuka 2003]
- 1 mM for ATP (pH 7.5, 37°C, mutant enzyme Q96E); Homo sapiens [Onozuka 2003]
- 1.1 mM for ATP; Plasmodium falciparum [Eschbach 2006]
- 1.2 mM for ATP (pH 7.5, 37°C, wild-type enzyme); Homo sapiens [Onozuka 2003]
- 1.9 mM for ATP (pH 8.6, 37°C); Schizosaccharomyces pombe [Frankhauser 1995]
- 11.2 mM for UTP (pH 8.1, 37°C); Glycine max [Molin 1980]
- 18.3 mM for ATP (pH 8.1, 37°C); Glycine max [Molin 1980]
- 2 mM for ATP (pH 7.5, 37°C, mutant enzyme R131G); Homo sapiens [Onozuka 2003]
- 2.4 mM for ATP (pH 7.5, 37°C, mutant enzyme S74A); Homo sapiens [Onozuka 2003]
- 2.6 mM for GTP (pH 8.1, 37°C); Glycine max [Molin 1980]
- 2.9 mM for thiamine; Petroselinum crispum [Mitsuda 1975a]
- 3.5 mM for ATP (pH 7.5, 37°C, mutant enzyme T99A); Homo sapiens [Onozuka 2003]
- 4.5 mM for ATP (ATP in form of MgATP2-); Petroselinum crispum [Mitsuda 1975a]
- 7.6 mM for CTP (pH 8.1, 37°C); Glycine max [Molin 1980]

kcat:
- 0.0002 s-1 for ATP (pH 7.5, 37°C, mutant enzyme D100N); Homo sapiens [Onozuka 2003]
- 0.0002 s-1 for thiamine (pH 7.5, 37°C, mutant enzyme D100N); Homo sapiens [Onozuka 2003]
- 0.0003 s-1 for ATP (pH 7.5, 37°C, mutant enzyme D73N); Homo sapiens [Onozuka 2003]
- 0.0003 s-1 for thiamine (pH 7.5, 37°C, mutant enzyme D73N); Homo sapiens [Onozuka 2003]
- 0.0005 s-1 for ATP (pH 7.5, 37°C, mutant enzyme D71N); Homo sapiens [Onozuka 2003]
- 0.0005 s-1 for thiamine (pH 7.5, 37°C, mutant enzyme D71N); Homo sapiens [Onozuka 2003]
- 0.026 s-1 for ATP (pH 7.5, 37°C, mutant enzyme T99A); Homo sapiens [Onozuka 2003]
- 0.026 s-1 for thiamine (pH 7.5, 37°C, mutant enzyme T99A); Homo sapiens [Onozuka 2003]
- 0.028 s-1 for ATP (pH 7.5, 37°C, mutant enzyme R131G); Homo sapiens [Onozuka 2003]
- 0.028 s-1 for thiamine (pH 7.5, 37°C, mutant enzyme R131G); Homo sapiens [Onozuka 2003]
- 0.034 s-1 for ATP (pH 7.5, 37°C, mutant enzyme D133N); Homo sapiens [Onozuka 2003]
- 0.034 s-1 for thiamine (pH 7.5, 37°C, mutant enzyme D133N); Homo sapiens [Onozuka 2003]
- 0.045 s-1 for ATP (pH 7.5, 37°C, mutant enzyme Q96E); Homo sapiens [Onozuka 2003]
- 0.045 s-1 for thiamin (pH 7.5, 37°C, mutant enzyme Q96E); Homo sapiens [Onozuka 2003]
- 0.069 s-1 for ATP (pH 7.5, 37°C, wild-type enzyme); Homo sapiens [Onozuka 2003]
- 0.069 s-1 for thiamine (pH 7.5, 37°C, wild-type enzyme); Homo sapiens [Onozuka 2003]
- 0.094 s-1 for ATP (pH 7.5, 37°C, mutant enzyme S74A); Homo sapiens [Onozuka 2003]
- 0.094 s-1 for thiamine (pH 7.5, 37°C, mutant enzyme S74A); Homo sapiens [Onozuka 2003]

Specific activity:
- 0.000061 µmol/min/mg; Glycine max [Molin 1980]
- 0.000367 µmol/min/mg (recombinant enzyme); Candida albicans [Santini 2008]
- 0.000722 µmol/min/mg; Petroselinum crispum [Mitsuda 1979]
- 0.00165 µmol/min/mg; Sus scrofa [Peterson 1975]
- 0.0047 µmol/min/mg; Rattus norvegicus [Wakabayashi 1979]
- 0.009 µmol/min/mg (PfTPK3, with 4 mM magnesium ions in the enzyme assay); Plasmodium falciparum [Eschbach 2006]
- 0.017 µmol/min/mg (PfTPK2, with 4 mM magnesium ions in the enzyme assay); Plasmodium falciparum [Eschbach 2006]
- 0.017 µmol/min/mg (substrate: pyrithiamine, PfTPK); Plasmodium falciparum [Eschbach 2006]
- 0.0235 µmol/min/mg; Paracoccus denitrificans [Sanemori 1980]
- 0.027 µmol/min/mg (PfTPK, with 4 mM magnesium ions in the enzyme assay); Plasmodium falciparum [Eschbach 2006]
- 0.0602 µmol/min/mg; Homo sapiens [Onozuka 2003]
- 999 µmol/min/mg (no activity with thiochrome); Plasmodium falciparum [Eschbach 2006]

Function:
- malfunction (TPK1 mutations cause thiamine pyrophosphokinase deficiency, a treatable neurological disorder. Diagnosis of TPK deficiency in a clinical setting, overview. TPK1 mutations result in episodic encephalopathy type thiamine metabolism dysfunction is the most recently described disorder of this group); Homo sapiens [Banka 2014]
- physiological function (TPK1 is post-transcriptionally upregulated in cancer cells following hypoxic exposure. TPK1 expression is also adaptively upregulated following alterations of redox status by chemotherapeutic and antioxidant treatments. Despite upregulation by hypoxia, intracellular TPP levels are reduced. This loss was reversed by treatment with cell-permeable antioxidants and corresponds with reduced ROS production and enhanced cellular proliferation during supplemental thiamine conditions. siRNA-mediated knockdown of TPK1 directly enhances basal ROS levels and reduces tumor cell proliferation); Homo sapiens [Jonus 2018]
- physiological function (thiamine diphosphate is a cofactor for enzymes important in a range of fundamental processes such as cellular respiration (pyruvate dehydrogenase and 2-ketoglutarate dehydrogenase) and in providing substrates for synthesis of nucleic acids, nucleotides, fatty acids and steroids (transketolase in the pentose phosphate pathway). It is needed for the catabolism of amino acids (branched-chain ?-keto acid dehydrogenase), phytanic acid and 2-hydroxy straight chain fatty acids (2-hydroxyphytanoyl-CoA lyase)); Homo sapiens [Banka 2014]

Expression:
- up-regulated (during embryogenesis, total thiamin diphosphokinase transcripts increase abruptly in early development, and decrease to about half of the peak shortly after hatching); Oncorhynchus mykiss [Yuge 2012]

Localisation:
- no enzyme localization in the peroxisome, subcellular localization analysis, overview; Rattus norvegicus, Mus musculus [Fraccascia 2007]
- cytosol; Arabidopsis thaliana, Homo sapiens [Ajjawi 2007, Banka 2014]
- cytosol (exclusively); Rattus norvegicus, Mus musculus [Fraccascia 2007]
- cytosol (isozymes TPK1 and TPK2); Arabidopsis thaliana [Ajjawi 2007]
- peroxisome (Peroxisomes are devoid of thiamine pyrophosphokinase activity.); Rattus norvegicus [Fraccascia 2007]

Source tissue:
- isozymes TPK1 and TPK2 are biochemically redundant cytosolic proteins that are similarly expressed throughout different plant tissues; Arabidopsis thaliana [Ajjawi 2007]
- brain; Rattus norvegicus, Sus scrofa, Oncorhynchus mykiss [Wakabayashi 1979, Wakabayashi 1976, Peterson 1975, Fraccascia 2007, Yuge 2012, Parkhomenko 2017]
- brain (low expression); Homo sapiens [Zhao 2001]
- Caco-2 cell; Homo sapiens [Jonus 2018]
- cerebellum; Rattus norvegicus [Parkhomenko 2017]
- cerebral cortex; Rattus norvegicus [Parkhomenko 2017]
- eye; Oncorhynchus mykiss [Yuge 2012]
- flower; Arabidopsis thaliana [Ajjawi 2007]
- HCT-116 cell; Homo sapiens [Jonus 2018]
- heart; Oncorhynchus mykiss [Yuge 2012]
- hippocampus; Rattus norvegicus [Parkhomenko 2017]
- HuTu-80 cell; Homo sapiens [Jonus 2018]
- hypocotyl; Glycine max [Howle 1991]
- ileum; Oncorhynchus mykiss [Yuge 2012]
- intestine; Oncorhynchus mykiss [Yuge 2012]
- kidney; Oncorhynchus mykiss [Yuge 2012]
- kidney (highly expressed); Homo sapiens [Zhao 2001]
- leaf; Petroselinum crispum, Arabidopsis thaliana [Mitsuda 1975a, Mitsuda 1975b, Mitsuda 1979, Ajjawi 2007]
- liver; Rattus norvegicus, Mus musculus, Oncorhynchus mykiss [Fraccascia 2007, Yuge 2012]
- liver (low expression); Homo sapiens [Zhao 2001]
- LN-18 cell; Homo sapiens [Jonus 2018]
- MCF-7 cell; Homo sapiens [Jonus 2018]
- MDA-MB-231 cell; Homo sapiens [Jonus 2018]
- ovary; Oncorhynchus mykiss [Yuge 2012]
- placenta (low expression); Homo sapiens [Zhao 2001]
- root; Arabidopsis thaliana [Ajjawi 2007]
- RTG-P1 cell; Oncorhynchus mykiss [Yuge 2012]
- RTH-149 cell; Oncorhynchus mykiss [Yuge 2012]
- seedling; Glycine max [Molin 1980]
- silique; Arabidopsis thaliana [Ajjawi 2007]
- skeletal muscle; Rattus norvegicus [Fraccascia 2007]
- skin; Oncorhynchus mykiss [Yuge 2012]
- small intestine (highly expressed); Homo sapiens [Zhao 2001]
- SOB-15 cell; Oncorhynchus mykiss [Yuge 2012]
- spleen (low expression); Homo sapiens [Zhao 2001]
- stem; Arabidopsis thaliana [Ajjawi 2007]
- testis; Oncorhynchus mykiss [Yuge 2012]
- testis (highly expressed); Homo sapiens [Zhao 2001]
- U-87MG cell; Homo sapiens [Jonus 2018]
- white muscle; Oncorhynchus mykiss [Yuge 2012]

Variants:
- construction of a double knockout mutant lacking isozymes TPK1 and TPK2, the mutant shows severely depressed levels of TPP and elevated levels of free thiamine compared to the wild-type enzyme; Arabidopsis thaliana [Ajjawi 2007]
- three common intronic variants in the maternal and fetal thiamine pyrophosphokinase gene (TPK1) are associated with birth weight, overview; Homo sapiens [Fradin 2007]
- D100N (mutation reduces turnover-number markedly); Homo sapiens [Onozuka 2003]
- D133N (mutation causes a selective decrease in the ratio of turnover-number to Km-value for thiamine); Homo sapiens [Onozuka 2003]
- D222H (naturally occurring homozygous TPK1 mutation in a patient with enzyme deficiency suffering neurological disorder); Homo sapiens [Banka 2014]
- D71N (mutation reduces turnover-number markedly); Homo sapiens [Onozuka 2003]
- D73N (mutation reduces turnover-number markedly); Homo sapiens [Onozuka 2003]
- Q96E (mutation causes an 2.5fold increase in the ratio of turnover-number to Km-value for thiamine compared to the wild-type); Homo sapiens [Onozuka 2003]
- R131G (mutation decreases the ratio of turnover-number to Km-value for ATP); Homo sapiens [Onozuka 2003]
- S160L (naturally occurring homozygous TPK1 mutation in a patient with enzyme deficiency suffering neurological disorder. Early thiamine supplementation prevents encephalopathic episodes and improved developmental progression of Patient 1, emphasizing the importance of early diagnosis and treatment of TPK deficiency. The p.Ser160Leu mutation is predicted to interferewith TPK dimerization, which may be another mechanism for the disease); Homo sapiens [Banka 2014]
- S74A (mutation causes a 1.4fold increase in turnover number, the Km-value for ATP is 2fold that of the wild-type enzyme); Homo sapiens [Onozuka 2003]
- T99A (mutation decreases the ratio of turnover-number to Km-value for ATP); Homo sapiens [Onozuka 2003]

Subunits:
- x * 28000-30000, SDS-PAGE; Oncorhynchus mykiss [Yuge 2012]
- dimer (2 * 230000, SDS-PAGE); Paracoccus denitrificans [Sanemori 1980]
- dimer (2 * 30000, SDS-PAGE); Homo sapiens [Onozuka 2003]
- dimer (gel filtration using a calibrated Superdex S-200 column); Plasmodium falciparum [Eschbach 2006]
- dimer (three-dimensional enzyme structure, modelling, overview); Candida albicans [Santini 2008]
- homodimer; Mus musculus [Liu 2006]
- homotetramer (x-ray crystallography); Mus musculus [Liu 2011]

Molecular weight:
- 230000 Da (2 * 230000, SDS-PAGE); Paracoccus denitrificans [Sanemori 1980]
- 30000 Da (2 * 30000, SDS-PAGE); Homo sapiens [Onozuka 2003]
- 30000 Da (gel filtration); Petroselinum crispum [Mitsuda 1975a, Mitsuda 1979]
- 38000 Da (for PfTPK3, SDS-PAGE analysis followed by Western blotting); Plasmodium falciparum [Eschbach 2006]
- 43000 Da (for PfTPK2, SDS-PAGE analysis followed by Western blotting); Plasmodium falciparum [Eschbach 2006]
- 44000 Da (gel filtration); Paracoccus denitrificans [Sanemori 1980]
- 47000 Da (for PfTPK, SDS-PAGE analysis followed by Western blotting); Plasmodium falciparum [Eschbach 2006]
- 49000 Da (gel filtration); Glycine max [Molin 1980]
- 61000 Da (gel filtration); Homo sapiens [Onozuka 2003]
- 96000 Da (aggregate of the functional dimer, equilibrium sedimentation); Paracoccus denitrificans [Sanemori 1980]

Enzyme: EC 2.7.6.2: thiamine diphosphokinase.
Class: Transferases > Transferring phosphorus-containing groups > Diphosphotransferases
Synonyms: At1g02880 (AtTPK1), At2g44750 (AtTPK2), ATP:thiamin pyrophosphotransferase, CA1462, hTPK1, Plasmodium falciparum thiamine pyrophosphokinase, pyrophosphokinase, pyrophosphokinase, thiamin, TDPK, thiamin kinase, thiamin pyrophosphokinase, thiamin pyrophosphotransferase, thiamin:ATP pyrophosphotransferase, thiamine diphosphokinase, thiamine kinase, thiamine pyrophokinase, thiamine pyrophosphokinase, thiaminokinase, TPK, Tpk1, TPTase, YcfN
BRENDA pathways: vitamin B1 metabolism
KEGG pathways: Thiamine metabolism
MetaCyc pathways: thiamine diphosphate biosynthesis III (Staphylococcus); thiamine diphosphate biosynthesis IV (eukaryotes); thiamine diphosphate salvage III; thiamine diphosphate salvage IV (yeast)
Protein:
- Saccharomyces cerevisiae, Glycine max, Petroselinum crispum, Rattus norvegicus, Paracoccus denitrificans, Paracoccus denitrificans 12442, Sus scrofa, Mus musculus, Plasmodium falciparum, Schizosaccharomyces pombe, Homo sapiens, Candida albicans [Steyn-Parve 1952, Howle 1991, Mitsuda 1975a, Mitsuda 1975b, Wakabayashi 1979, Mitsuda 1979, Sanemori 1980, Wakabayashi 1976, Peterson 1975, Okazaki 1975, Molin 1980, Baker 2001, Timm 2001, Melnick 2003, Eschbach 2006, Fraccascia 2007, Liu 2006, Fradin 2007, Santini 2008, Liu 2011, Krautwald 2011]
- serovar typhimurium LT2; Salmonella enterica [Otte 2007]
- tnr3 (P41888); Schizosaccharomyces pombe [Frankhauser 1995]
- TPC1 (Q59Q36); Mus musculus [Fraccascia 2007]
- TPK (I3PU26) (rainbow trout); Oncorhynchus mykiss [Yuge 2012]
- tpk-1 (P30636); Caenorhabditis elegans [de Jong 2004]
- Tpk1 (B5DEJ6); Rattus norvegicus [Parkhomenko 2017]
- TPK1 (Q9H3S4); Homo sapiens [Onozuka 2003, Zhao 2001, Jonus 2018]
- TPK1 (Q9H3S4) (gene TPK1); Homo sapiens [Banka 2014]
- TPK2 (F4IV16) (isozymes TPK1 and TPK2); Arabidopsis thaliana [Ajjawi 2007]

References:
[Steyn-Parve 1952] Steyn-Parve, E.P. Partial purification and properties of thiaminokinase from yeast (1952), Biochim. Biophys. Acta, 8, 310-324.
[Onozuka 2003] Onozuka, M.; Nosaka, K. Steady-state kinetics and mutational studies of recombinant human thiamin pyrophosphokinase (2003), J. Nutr. Sci. Vitaminol., 49, 156-162.
[Howle 1991] Howle, P.K.W.; Fites, R.C. GTP-specific pyrophosphorylation of thiamin in dark-grown soybean (Glycine max) seddling axes (1991), Physiol. Plant., 81, 24-30.
[Mitsuda 1975a] Mitsuda, H.; Takii, Y.; Iwami, K.; Yasumoto, K. Mechanism and regulation of thiamine pyrophosphokinase from parsely leaf (1975), J. Nutr. Sci. Vitaminol., 21, 189-198.
[Mitsuda 1975b] Mitsuda, H.; Takii, Y.; Kimikazu, I.; Yasumoto, K. Purification and properties of thiamine pyrophosphokinase from parsely leaf (1975), J. Nutr. Sci. Vitaminol., 21, 103-115.
[Wakabayashi 1979] Wakabayashi, Y.; Iwashima, A.; Nose, Y. Affinity chromatography of thiamine pyrophosphokinase from rat brain on thiamine monophosphate-agarose (1979), Methods Enzymol., 62, 105-107.
[Mitsuda 1979] Mitsuda, H.; Takii, Y.; Iwami, K.; Yasumoto, K.; Nakajima, K. Enzymatic formation of thiamine pyrophosphate in plants (1979), Methods Enzymol., 62, 107-111.
[Sanemori 1980] Sanemori, H.; Kawasaki, T. Purification and properties of thiamine pyrophosphokinase in Paracoccus denitrificans (1980), J. Biochem., 88, 223-230.
[Wakabayashi 1976] Wakabayashi, Y.; Iwashima, A.; Nose, Y. Affinity chromatohraphy of thiamin pyrophosphokinase of rat brain (1976), Biochim. Biophys. Acta, 429, 1087-1089.
[Peterson 1975] Peterson, J.W.; Gubler, C.J.; Kuby, S.A. Partial purification and properties of thiamine pyrophosphokinase from pig brain (1975), Biochim. Biophys. Acta, 397, 377-394.
[Okazaki 1975] Okazaki, K. Evidence for existence and a tentative identification of coenzyme in yeast thiamine pyrophosphokinase (1975), Biochem. Biophys. Res. Commun., 64, 20-27.
[Molin 1980] Molin, W.T.; Fites, R.C. Isolation and characterization of thiamin pyrophosphotransferase from Glycine max seedlings (1980), Plant Physiol., 66, 308-312.
[Baker 2001] Baker, L.J.; Dorocke, J.A.; Harris, R.A.; Timm, D.E. The crystal structure of yeast thiamin pyrophosphokinase (2001), Structure, 9, 539-546.
[Zhao 2001] Zhao, R.; Gao, F.; Goldman, I.D. Molecular cloning of human thiamin pyrophosphokinase (2001), Biochim. Biophys. Acta, 1517, 320-322.
[Timm 2001] Timm, D.E.; Liu, J.; Baker, L.J.; Harris, R.A. Crystal structure of thiamin pyrophosphokinase (2001), J. Mol. Biol., 310, 195-204.
[Frankhauser 1995] Frankhauser, H.; Zurlinden, A.; Schweingruber, A.M.; Edenharter, E.; Schweingruber, M.E. Schizosaccharomyces pombe thiamin pyrophosphokinase is encoded by gene tnr3 and is a regulator of thiamin metabolism, phosphate metabolism, mating, and growth (1995), J. Biol. Chem., 270, 28457-28462.
[Melnick 2003] Melnick, J.S.; Sprinz, K.I.; Reddick, J.J.; Kinsland, C.; Begley, T.P. An efficient enzymatic synthesis of thiamin pyrophosphate (2003), Bioorg. Med. Chem. Lett., 13, 4139-4141.
[de Jong 2004] de Jong, L.; Meng, Y.; Dent, J.; Hekimi, S. Thiamine pyrophosphate biosynthesis and transport in the nematode Caenorhabditis elegans (2004), Genetics, 168, 845-854.
[Eschbach 2006] Eschbach, M.L.; Mueller, I.B.; Gilberger, T.W.; Walter, R.D.; Wrenger, C. The human malaria parasite Plasmodium falciparum expresses an atypical N-terminally extended pyrophosphokinase with specificity for thiamine (2006), Biol. Chem., 387, 1583-1591.
[Fraccascia 2007] Fraccascia, P.; Sniekers, M.; Casteels, M.; Van Veldhoven, P.P. Presence of thiamine pyrophosphate in mammalian peroxisomes (2007), BMC Biochem., 8, 10.
[Otte 2007] Otte, M.M.; Woodson, J.D.; Escalante-Semerena, J.C. The thiamine kinase (YcfN) enzyme plays a minor but significant role in cobinamide salvaging in Salmonella enterica (2007), J. Bacteriol., 189, 7310-7315.
[Liu 2006] Liu, J.; Timm, D.E.; Hurley, T.D. Pyrithiamine as a substrate for thiamine pyrophosphokinase (2006), J. Biol. Chem., 281, 6601-6607.
[Ajjawi 2007] Ajjawi, I.; Rodriguez Milla, M.A.; Cushman, J.; Shintani, D.K. Thiamin pyrophosphokinase is required for thiamin cofactor activation in Arabidopsis (2007), Plant Mol. Biol., 65, 151-162.
[Fradin 2007] Fradin, D.; Bougneres, P. Three common intronic variants in the maternal and fetal thiamine pyrophosphokinase gene (TPK1) are associated with birth weight (2007), Ann. Hum. Genet., 71, 578-585.
[Santini 2008] Santini, S.; Monchois, V.; Mouz, N.; Sigoillot, C.; Rousselle, T.; Claverie, J.; Abergel, C. Structural characterization of CA1462, the Candida albicans thiamine pyrophosphokinase (2008), BMC Struct. Biol., 8, 33.
[Yuge 2012] Yuge, S.; Richter, C.A.; Wright-Osment, M.K.; Nicks, D.; Saloka, S.K.; Tillitt, D.E.; Li, W. Identification of the thiamin pyrophosphokinase gene in rainbow trout: characteristic structure and expression of seven splice variants in tissues and cell lines and during embryo development (2012), Comp. Biochem. Physiol. B, 163, 193-202.
[Liu 2011] Liu, J.Y.; Hurley, T.D. A new crystal form of mouse thiamin pyrophosphokinase (2011), Int. J. Biochem. Mol. Biol., 2, 111-118.
[Krautwald 2011] Krautwald, M.; Leech, D.; Horne, S.; Steele, M.L.; Forbes, J.; Rahmadi, A.; Griffith, R.; Muench, G. The advanced glycation end product-lowering agent ALT-711 is a low-affinity inhibitor of thiamine diphosphokinase (2011), Rejuvenation Res., 14, 383-391.
[Banka 2014] Banka, S.; de Goede, C.; Yue, W.W.; Morris, A.A.; von Bremen, B.; Chandler, K.E.; Feichtinger, R.G.; Hart, C.; Khan, N.; Lunzer, V.; Matakovi?, L.; Marquardt, T.; Makowski, C.; Prokisch, H.; Debus, O.; Nosaka, K.; Sonwalkar, H.; Zimmermann, F.A.; Sperl, W.; Mayr, J.A. Expanding the clinical and molecular spectrum of thiamine pyrophosphokinase deficiency: a treatable neurological disorder caused by TPK1 mutations (2014), Mol. Genet. Metab., 113, 301-306.
[Jonus 2018] Jonus, H.C.; Hanberry, B.S.; Khatu, S.; Kim, J.; Luesch, H.; Dang, L.H.; Bartlett, M.G.; Zastre, J.A. The adaptive regulation of thiamine pyrophosphokinase-1 facilitates malignant growth during supplemental thiamine conditions (2018), Oncotarget, 9, 35422-35438 .
[Parkhomenko 2017] Parkhomenko, Y.; Pavlova, A.; Mejenskaya, O.; Stepanenko, S.; Chekhivska, L. Thiamine diphosphate synthesis and redox state indicator in the rat brain during B1 hypovitaminosis (2017), Ukr. Biochem. J., 89, 84-95.